MNXR205323: reaction in the MetaNetX namespace

Reaction: (25R)-cholest-5-en-3beta,7alpha,26-triol + O2 + NADPH = 3beta,7alpha-dihydroxy-5-cholestenoate + NADP(+) + H2O
Not balanced or not checked.

The same reaction in each source database:
- VMH HMR_1800: O2 + Nicotinamide adenine dinucleotide phosphate - reduced + 7alpha,26-dihydroxycholesterol => Water + 2 h + Nicotinamide adenine dinucleotide phosphate + 3beta,7alpha-dihydroxy-5-cholestenoate
